Curated chemical-gene interactions, Comparative Toxicogenomics Database
Organism: Danio rerio

Effects on cell and tissue processes:
- the compound inhibits the reaction [Oleanolic Acid inhibits the reaction [Excitatory Amino Acid Agonists results in increased behavioral response to acetic acid induced pain]], in Lip (PMID 30496739)
- the compound results in increased behavioral response to chemical pain, in Lip (PMID 30496739)
- Morphine inhibits the reaction [the compound results in increased behavioral response to chemical pain], in Lip (PMID 30496739)
- Oleanolic Acid inhibits the reaction [the compound results in increased behavioral response to chemical pain], in Lip (PMID 30496739)
- the compound results in increased negative regulation of sensory perception of pain, in Lip (PMID 30496739)

Compound: Capsaicin (MeSH D002211)
